Polyprotein P1234 (UniProt Q5XXP4, HMDBP12391); also called P1234, Non-structural polyprotein

Organism: Chikungunya virus strain Senegal 37997
EC: 2.1.1.-, 2.7.7.-, 3.4.22.-, 3.6.1.15, 3.6.1.74, 3.6.4.13, 3.2.2.-, 2.7.7.19, 2.7.7.48
Specific function: Inactive precursor of the viral replicase, which is activated by cleavages carried out by the viral protease nsP2.The early replication complex formed by the polyprotein P123 and nsP4 synthesizes minus-strand RNAs (By similarity). As soon P123 is cleaved into mature proteins, the plus-strand RNAs synthesis begins (By similarity).The early replication complex formed by the polyprotein P123' and nsP4 synthesizes minus-strand RNAs (Probable). Polyprotein P123' is a short-lived polyprotein that accumulates during early stage of infection (Probable). As soon P123' is cleaved into mature proteins, the plus-strand RNAs synthesis begins (Probable).Cytoplasmic capping enzyme that catalyzes two virus-specific reactions: methyltransferase and nsP1 guanylyltransferase (By similarity). mRNA-capping is necessary since all viral RNAs are synthesized in the cytoplasm, and host capping enzymes are restricted to the nucleus (Probable). The enzymatic reaction involves a covalent link between 7-methyl-GMP and nsP1, whereas eukaryotic capping enzymes form a covalent complex only with GMP (Probable). nsP1 capping consists in the following reactions: GTP is first methylated into 7-methyl-GMP and then is covalently linked to nsP1 to form the m7GMp-nsP1 complex from which 7-methyl-GMP complex is transferred to the mRNA to create the cap structure (By similarity). NsP1 is also needed for the initiation of the minus-strand RNAs synthesis (By similarity). Probably serves as a membrane anchor for the replication complex composed of nsP1-nsP4 (By similarity). Palmitoylated nsP1 is remodeling host cell cytoskeleton, and induces filopodium-like structure formation at the surface of the host cell (By similarity).Multifunctional protein whose N-terminus is part of the RNA polymerase complex and displays NTPase, RNA triphosphatase and helicase activities (By similarity). NTPase and RNA triphosphatase are involved in viral RNA capping and helicase keeps a check on the dsRNA replication intermediates (By similarity). The C-terminus harbors a protease that specifically cleaves the polyproteins and releases the mature proteins (By similarity). Required for the shutoff of minus-strand RNAs synthesis (By similarity). Specifically inhibits the host IFN response by promoting the nuclear export of host STAT1 (By similarity). Also inhibits host transcription by inducing the rapid proteasome-dependent degradation of POLR2A, a catalytic subunit of the RNAPII complex (By similarity). The resulting inhibition of cellular protein synthesis serves to ensure maximal viral gene expression and to evade host immune response (By similarity).Seems to be essential for minus-strand RNAs and subgenomic 26S mRNAs synthesis (By similarity). Displays mono-ADP-ribosylhydrolase activity (Probable). ADP-ribosylation is a post-translational modification that controls various processes of the host cell and the virus probably needs to revert it for optimal viral replication (Probable). Binds proteins of FXR family and sequesters them into the viral RNA replication complexes thereby inhibiting the formation of host stress granules on viral mRNAs (Probable). The nsp3'-FXR complexes bind viral RNAs and probably orchestrate the assembly of viral replication complexes, thanks to the ability of FXR family members to self-assemble and bind DNA (Probable).Seems to be essential for minus-strand RNAs and subgenomic 26S mRNAs synthesis (By similarity). Displays mono-ADP-ribosylhydrolase activity (By similarity). ADP-ribosylation is a post-translational modification that controls various processes of the host cell and the virus probably needs to revert it for optimal viral replication (By similarity). Binds proteins of G3BP family and sequesters them into the viral RNA replication complexes thereby inhibiting the formation of host stress granules on viral mRNAs (By similarity). The nsp3-G3BP complexes bind viral RNAs and probably orchestrate the assembly of viral replication complexes, thanks to the ability of G3BP family members to self-assemble and bind DNA (By similarity).RNA dependent RNA polymerase (By similarity). Replicates genomic and antigenomic RNA by recognizing replications specific signals. The early replication complex formed by the polyprotein P123 and nsP4 synthesizes minus-strand RNAs (By similarity). The late replication complex composed of fully processed nsP1-nsP4 is responsible for the production of genomic and subgenomic plus-strand RNAs (By similarity).
Domains: A1pp; (PF01661), RdRP_2 (PF00978), Viral_helicase1 (PF01443), Vmethyltransf (PF01660), Peptidase_C9 (PF01707)

Gene Ontology:
Biological process: 7-methylguanosine mRNA capping; suppression by virus of host RNA polymerase II activity; viral RNA genome replication; transcription, DNA-dependent
Cellular component: host cell plasma membrane; host cell nucleus; host cell filopodium; host cell cytoplasmic vesicle membrane; membrane
Molecular function: mRNA methyltransferase activity; metal ion binding; ATP binding; RNA binding; cysteine-type peptidase activity; RNA helicase activity; GTP binding; RNA-directed RNA polymerase activity; nucleoside-triphosphatase activity; polynucleotide adenylyltransferase activity; polynucleotide 5'-phosphatase activity

References:
PMID 15891138